ModelSEED biochemistry: compounds

(R)-nephthenol (cpd41128): formula C20H34O, charge 0; SMILES C/C1=C\CC/C(C)=C/C[C@H](C(C)(C)O)CC/C(C)=C/CC1; InChIKey ZJWQYSDAWSDJRA-QPHFJTKNSA-N; synonyms (-)-Nephthenol; 2-[(1R,3E,7E,11E)-4,8,12-trimethylcyclotetradeca-3,7,11-trien-1-yl]propan-2-ol; Nephthenol; ChEBI 82799; reaction: H2O + Geranylgeranyl diphosphate => PPi + (R)-nephthenol (rxn51639)
N-hexadecanoylhexadecasphinganine (cpd41129): formula C32H65NO3, charge 0; SMILES CCCCCCCCCCCCCCCC(=O)N[C@@H](CO)[C@H](O)CCCCCCCCCCCCC; InChIKey GFUGOEQVSHGJMI-IOWSJCHKSA-N; synonyms Cer(d16:0/16:0); N-[(2S,3R)-1,3-dihydroxyhexadecan-2-yl]hexadecanamide; N-palmitoyl-C16-DHS; N-palmitoyl-C16-sphinganine; N-palmitoylhexadecadihydrosphingosine; Palmitamidohexadecanediol; ChEBI 82810; reaction: Palmitoyl-CoA + Hexadecasphinganine <=> CoA + H+ + N-hexadecanoylhexadecasphinganine (rxn51643)
N-octadecanoylhexadecasphinganine (cpd41130): formula C34H69NO3, charge 0; SMILES CCCCCCCCCCCCCCCCCC(=O)N[C@@H](CO)[C@H](O)CCCCCCCCCCCCC; InChIKey LNDIPJDWEYOMHO-JHOUSYSJSA-N; synonyms Cer(d16:0/18:0); N-[(2S,3R)-1,3-dihydroxyhexadecan-2-yl]octadecanamide; N-stearoyl-C16-DHS; N-stearoyl-C16-dihydroceramide; N-stearoyl-C16-sphinganine; N-stearoylhexadecadihydrosphingosine; ChEBI 82811; reaction: strcoa + Hexadecasphinganine <=> CoA + H+ + N-octadecanoylhexadecasphinganine (rxn51644)
queuosine 5'-phosphate residue (cpd41131): formula C17H22N5O9PR2, charge 0; SMILES *O[C@H]1[C@@H](O)[C@H](n2cc(C[NH2+][C@H]3C=C[C@H](O)[C@@H]3O)c3c(=O)[nH]c(N)nc32)O[C@@H]1COP(*)(=O)[O-]; ChEBI 82831
7-aminomethyl-7-carbaguanine 5'-phosphate residue (cpd41132): formula C12H16N5O7PR2, charge 0; SMILES *O[C@H]1[C@@H](O)[C@H](n2cc(C[NH3+])c3c(=O)[nH]c(N)nc32)O[C@@H]1COP(*)(=O)[O-]; ChEBI 82833
epoxyqueuosine 5'-phosphate residue (cpd41133): formula C17H22N5O10PR2, charge 0; SMILES *O[C@H]1[C@@H](O)[C@H](n2cc(C[NH2+][C@@H]3[C@@H](O)[C@@H](O)[C@@H]4O[C@H]34)c3c(=O)[nH]c(N)nc32)O[C@@H]1COP(*)(=O)[O-]; ChEBI 82834
N-octanoylsphinganine (cpd41134): formula C26H53NO3, charge 0; SMILES CCCCCCCCCCCCCCC[C@@H](O)[C@H](CO)NC(=O)CCCCCCC; InChIKey LGOFBZUQIUVJFS-LOSJGSFVSA-N; synonyms Cer(d18:0/8:0); N-[(2S,3R)-1,3-dihydroxyoctadecan-2-yl]octanamide; N-capryloyldihydroceramide; N-caprylylsphinganine; ChEBI 82841; reaction: O2 + 2 H+ + N-octanoylsphinganine + 2 Fe(II)-[cytochrome b5] <=> H2O + N-octanoyl-4-hydroxysphinganine + 2 Fe(III)-[cytochrome b5] (rxn51657)
N-octanoyl-4-hydroxysphinganine (cpd41135): formula C26H53NO4, charge 0; SMILES CCCCCCCCCCCCCC[C@@H](O)[C@@H](O)[C@H](CO)NC(=O)CCCCCCC; InChIKey XQNJLWJVISBYSS-GSLIJJQTSA-N; synonyms Cer(t18:0/8:0); N-[(2S,3S,4R)-1,3,4-trihydroxyoctadecan-2-yl]octanamide; N-capryloylphytosphingosine; N-caprylylphytoceramide; ChEBI 82842; reaction: O2 + 2 H+ + N-octanoylsphinganine + 2 Fe(II)-[cytochrome b5] <=> H2O + N-octanoyl-4-hydroxysphinganine + 2 Fe(III)-[cytochrome b5] (rxn51657)
7-cyano-7-carbaguanine 5'-phosphate residue (cpd41136): formula C12H11N5O7PR2, charge -1; SMILES *O[C@H]1[C@@H](O)[C@H](n2cc(C#N)c3c(=O)[nH]c(N)nc32)O[C@@H]1COP(*)(=O)[O-]; synonyms 7-cyano-7-deazaguanine 5'-phosphate residue; ChEBI 82850
IMP residue (cpd41137): formula C10H10N4O7PR2, charge -1; SMILES *O[C@H]1[C@@H](O)[C@H](n2cnc3c(=O)[nH]cnc32)O[C@@H]1COP(*)(=O)[O-]; ChEBI 82852
(24S)-24-hydroxycholesterol ester (cpd41138): formula C28H45O3R, charge 0; SMILES *C(=O)O[C@H]1CC[C@@]2(C)C(=CC[C@H]3[C@@H]4CC[C@H]([C@H](C)CCCC(C)(C)O)[C@@]4(C)CC[C@@H]32)C1; ChEBI 82869; reaction: Cerebrosterol + CPD-17523 <=> 1-Palmitoylglycerophosphocholine + (24S)-24-hydroxycholesterol ester (rxn51681)
(24S)-hydroxycholesterol 3-linoleoate (cpd41139): formula C45H76O3, charge 0; SMILES CCCCC/C=C\C/C=C\CCCCCCCC(=O)O[C@H]1CC[C@@]2(C)C(=CC[C@H]3[C@@H]4CC[C@H]([C@H](C)CC[C@H](O)C(C)C)[C@@]4(C)CC[C@@H]32)C1; InChIKey MATQTXQZPPLBEJ-KTBYLDBTSA-N; synonyms (24S)-24-hydroxycholest-5-en-3beta-yl (9Z,12Z)-octadeca-9,12-dienoate; (24S)-hydroxycholesteryl 3-linoleoate; ChEBI 82875; reaction: Cerebrosterol + 1-16:0-2-18:2-phosphatidylcholine <=> 1-Palmitoylglycerophosphocholine + (24S)-hydroxycholesterol 3-linoleoate (rxn51683)
N-acylhexadecasphinganine (cpd41140): formula C17H34NO3R, charge 0; SMILES *C(=O)N[C@@H](CO)[C@H](O)CCCCCCCCCCCCC; synonyms N-acylhexadecadihydrosphingosine; hexadecadihydroceramide; ChEBI 82881; reaction: Hexadecasphinganine + C26-CoA <=> CoA + H+ + N-acylhexadecasphinganine (rxn51963)
nucleotide 5'-phosphate residue (cpd41141): formula C5H7O6PR3, charge -1; SMILES *O[C@H]1[C@@H](O)[C@H](*)O[C@@H]1COP(*)(=O)[O-]; ChEBI 82883
1,2-di-(4Z,7Z,10Z,13Z,16Z,19Z-docosahexaenoyl)-sn-glycero-3-phosphate (cpd41144): formula C47H67O8P, charge -2; SMILES CC/C=C\C/C=C\C/C=C\C/C=C\C/C=C\C/C=C\CCC(=O)OC[C@H](COP(=O)([O-])[O-])OC(=O)CC/C=C\C/C=C\C/C=C\C/C=C\C/C=C\C/C=C\CC; InChIKey YUDIFVLBAGUYSQ-LKFRDWELSA-L; synonyms (2R)-2,3-bis[(4Z,7Z,10Z,13Z,16Z,19Z)-docosa-4,7,10,13,16,19-hexaenoyloxy]propyl phosphate; 1,2-didocosahexaenoyl-sn-glycero-3-phosphate(2-); ChEBI 82924; reaction: H2O + 1,2-di-(4Z,7Z,10Z,13Z,16Z,19Z-docosahexaenoyl)-sn-glycero-3-phosphate => Phosphate + 1,2-di-(4Z,7Z,10Z,13Z,16Z,19Z-docosahexaenoyl)-sn-glycerol (rxn51688)
1,2-di-(4Z,7Z,10Z,13Z,16Z,19Z-docosahexaenoyl)-sn-glycerol (cpd41145): formula C47H68O5, charge 0; SMILES CC/C=C\C/C=C\C/C=C\C/C=C\C/C=C\C/C=C\CCC(=O)OC[C@H](CO)OC(=O)CC/C=C\C/C=C\C/C=C\C/C=C\C/C=C\C/C=C\CC; InChIKey XIAZEYRSKHAPND-CYDJSWNTSA-N; synonyms (2S)-3-hydroxypropane-1,2-diyl (4Z,7Z,10Z,13Z,16Z,19Z,4'Z,7'Z,10'Z,13'Z,16'Z,19'Z)bis-docosa-4,7,10,13,16,19-hexaenoate; 1,2-didocosahexaenoyl-sn-glycerol; DAG(22:6/22:6); DAG(22:6n3/22:6n3); DAG(22:6omega3/22:6omega3); DAG(44:12); DG(22:6(4Z,7Z,10Z,13Z,16Z,19Z)/22:6(4Z,7Z,10Z,13Z,16Z,19Z)/0:0); DG(22:6/22:6); ChEBI 82925; reaction: H2O + 1,2-di-(4Z,7Z,10Z,13Z,16Z,19Z-docosahexaenoyl)-sn-glycero-3-phosphate => Phosphate + 1,2-di-(4Z,7Z,10Z,13Z,16Z,19Z-docosahexaenoyl)-sn-glycerol (rxn51688)
1-hexadecanoyl-2-(9Z,12Z-octadecadienoyl)-sn-glycerol (cpd41146): formula C37H68O5, charge 0; SMILES CCCCC/C=C\C/C=C\CCCCCCCC(=O)O[C@@H](CO)COC(=O)CCCCCCCCCCCCCCC; InChIKey SVXWJFFKLMLOHO-YAIZGCQRSA-N; synonyms (2S)-3-(hexadecanoyloxy)-1-hydroxypropan-2-yl (9Z,12Z)-octadeca-9,12-dienoate; DAG(16:0/18:2); DAG(16:0/18:2n6); DAG(16:0/18:2omega6); DAG(34:2); DG(16:0/18:2(9Z,12Z)/0:0); DG(16:0/18:2); DG(16:0/18:2/0:0); ChEBI 82927; reaction: H2O + 1-16:0-2-18:2-phosphatidate => Phosphate + 1-hexadecanoyl-2-(9Z,12Z-octadecadienoyl)-sn-glycerol (rxn51689)
3-[(3S)-3-amino-3-carboxypropyl]-uridine 5'-phosphate residue (cpd41148): formula C13H17N3O10PR2, charge -1; SMILES *O[C@H]1[C@@H](O)[C@H](n2ccc(=O)n(CC[C@H]([NH3+])C(=O)[O-])c2=O)O[C@@H]1COP(*)(=O)[O-]; ChEBI 82930
1-hexadecanoyl-2-eicosanoyl-sn-glycero-3-phosphocholine (cpd41151): formula C44H88NO8P, charge 0; SMILES CCCCCCCCCCCCCCCCCCCC(=O)O[C@H](COC(=O)CCCCCCCCCCCCCCC)COP(=O)([O-])OCC[N+](C)(C)C; InChIKey HVPURDWMANOTFO-HUESYALOSA-N; synonyms (2R)-3-(hexadecanoyloxy)-2-(icosanoyloxy)propyl 2-(trimethylazaniumyl)ethyl phosphate; 1-hexadecanoyl-2-icosanoyl-sn-glycero-3-phosphocholine; 1-palmitoyl-2-eicosanoyl-sn-glycero-3-phosphocholine; GPCho(16:0/20:0); GPCho(36:0); PC 16:0/20:0; PC(16:0/20:0); PC(36:0); ChEBI 82943; reaction: Icosanoyl-CoA + 1-Palmitoylglycerophosphocholine <=> CoA + 1-hexadecanoyl-2-eicosanoyl-sn-glycero-3-phosphocholine (rxn51691)
ganglioside GalNAc-GD1a (cpd41152): formula C60H95N5O44R2, charge -2; SMILES *C(=O)N[C@@H](CO[C@@H]1O[C@H](CO)[C@@H](O[C@@H]2O[C@H](CO)[C@H](O[C@@H]3O[C@H](CO)[C@H](O)[C@H](O[C@@H]4O[C@H](CO)[C@H](O[C@@H]5O[C@H](CO)[C@H](O)[C@H](O)[C@H]5NC(C)=O)[C@H](O[C@]5(C(=O)[O-])C[C@H](O)[C@@H](NC(C)=O)[C@H]([C@H](O)[C@H](O)CO)O5)[C@H]4O)[C@H]3NC(C)=O)[C@H](O[C@]3(C(=O)[O-])C[C@H](O)[C@@H](NC(C)=O)[C@H]([C@H](O)[C@H](O)CO)O3)[C@H]2O)[C@H](O)[C@H]1O)[C@@H](*)O; synonyms GalNAc-GD1a(2-); beta-D-GalNAc-(1->4)-[alpha-Neu5Ac-(2->3)]-beta-D-Gal-(1->3)-beta-D-GalNAc-(1->4)-[alpha-NeuNAc-(2->3)]-beta-D-Gal-(1->4)-beta-D-Glc-(1<->1')-Cer(2-); beta-D-GalNAc-(1->4)-[alpha-NeuAc-(2->3)]-beta-D-Gal-(1->3)-beta-D-GalNAc-(1->4)-[alpha-NeuAc-(2->3)]-beta-D-Gal-(1->4)-beta-D-Glc-(1<->1')-Cer(2-); ChEBI 82945; reaction: UDP-GalNAc + ganglioside GD1a <=> UDP + H+ + ganglioside GalNAc-GD1a (rxn51694)
N-acetyl-beta-D-galactosaminyl-(1->4)-[alpha-N-glycoloylneuraminosyl-(2->3)]-beta-D-galactosyl-(1->4)-N-acetyl-beta-D-glucosaminyl-(1->3)-beta-D-galactosyl-(1->4)-beta-D-glucosyl-(1<->1')-ceramide (cpd41154): formula C49H79N4O37R2, charge -1; SMILES *C(=O)N[C@@H](CO[C@@H]1O[C@H](CO)[C@@H](O[C@@H]2O[C@H](CO)[C@H](O)[C@H](O[C@@H]3O[C@H](CO)[C@@H](O[C@@H]4O[C@H](CO)[C@H](O[C@@H]5O[C@H](CO)[C@H](O)[C@H](O)[C@H]5NC(C)=O)[C@H](O[C@]5(C(=O)[O-])C[C@H](O)[C@@H](NC(=O)CO)[C@H]([C@H](O)[C@H](O)CO)O5)[C@H]4O)[C@H](O)[C@H]3NC(C)=O)[C@H]2O)[C@H](O)[C@H]1O)[C@@H](*)O; synonyms SPG (NeuGc)(1-); beta-D-GalNAc-(1->4)-[alpha-Neu5Gc-(2->3)]-beta-D-Gal-(1->4)-beta-D-GlcNAc-(1->3)-beta-D-Gal-(1->4)-beta-D-Glc-(1<->1')-Cer(1-); ChEBI 82950; reaction: UDP-GalNAc + alpha-N-glycoloylneuraminosyl-(2->3)-beta-D-galactosyl-(1->4)-N-acetyl-beta-D-glucosaminyl-(1->3)-beta-D-galactosyl-(1->4)-beta-D-glucosyl-(1<->1')-ceramide <=> UDP + H+ + N-acetyl-beta-D-galactosaminyl-(1->4)-[alpha-N-glycoloylneuraminosyl-(2->3)]-beta-D-galactosyl-(1->4)-N-acetyl-beta-D-glucosaminyl-(1->3)-beta-D-galactosyl-(1->4)-beta-D-glucosyl-(1<->1')-ceramide (rxn51700)
alpha-N-glycoloylneuraminosyl-(2->3)-beta-D-galactosyl-(1->4)-N-acetyl-beta-D-glucosaminyl-(1->3)-beta-D-galactosyl-(1->4)-beta-D-glucosyl-(1<->1')-ceramide (cpd41155): formula C41H66N3O32R2, charge -1; SMILES *C(=O)N[C@@H](CO[C@@H]1O[C@H](CO)[C@@H](O[C@@H]2O[C@H](CO)[C@H](O)[C@H](O[C@@H]3O[C@H](CO)[C@@H](O[C@@H]4O[C@H](CO)[C@H](O)[C@H](O[C@]5(C(=O)[O-])C[C@H](O)[C@@H](NC(=O)CO)[C@H]([C@H](O)[C@H](O)CO)O5)[C@H]4O)[C@H](O)[C@H]3NC(C)=O)[C@H]2O)[C@H](O)[C@H]1O)[C@@H](*)O; synonyms N-Neu5Gc-(2->3)-beta-D-Gal-(1->4)-beta-D-GlcNAc-(1->3)-beta-D-Gal-(1->4)-beta-D-Glc-(1<->1')-Cer(1-); ChEBI 82951; reaction: UDP-GalNAc + alpha-N-glycoloylneuraminosyl-(2->3)-beta-D-galactosyl-(1->4)-N-acetyl-beta-D-glucosaminyl-(1->3)-beta-D-galactosyl-(1->4)-beta-D-glucosyl-(1<->1')-ceramide <=> UDP + H+ + N-acetyl-beta-D-galactosaminyl-(1->4)-[alpha-N-glycoloylneuraminosyl-(2->3)]-beta-D-galactosyl-(1->4)-N-acetyl-beta-D-glucosaminyl-(1->3)-beta-D-galactosyl-(1->4)-beta-D-glucosyl-(1<->1')-ceramide (rxn51700)
1-(3-O-sulfo-beta-D-galactosyl)-ceramide (cpd41156): formula C10H16NO11R2S, charge -1; SMILES *C(=O)N[C@@H](CO[C@@H]1O[C@H](CO)[C@H](O)[C@H](OS(=O)(=O)[O-])[C@H]1O)[C@@H](*)O; ChEBI 82953; reaction: 3-phosphoadenylylsulfate + beta-D-Gal-(1<->1')-Cer <=> Adenosine 3-5-bisphosphate + H+ + 1-(3-O-sulfo-beta-D-galactosyl)-ceramide (rxn51701)
N-hexanoylsphing-4-enine 1-phosphate (cpd41157): formula C24H46NO6P, charge -2; SMILES CCCCCCCCCCCCC/C=C/[C@@H](O)[C@H](COP(=O)([O-])[O-])NC(=O)CCCCC; InChIKey UHXNGRCUFWVQPN-QFWQFVLDSA-L; synonyms (2S,3R,4E)-2-(hexanoylamino)-3-hydroxyoctadec-4-en-1-yl phosphate; CerP(d18:1/6:0); ChEBI 82959; reaction: ATP + N-(hexanoyl)sphing-4-enine <=> ADP + H+ + N-hexanoylsphing-4-enine 1-phosphate (rxn51703)
1-(9Z-octadecenoyl)-2-acyl-sn-3-glycerol (cpd41158): formula C22H39O5R, charge 0; SMILES *C(=O)O[C@@H](CO)COC(=O)CCCCCCC/C=C\CCCCCCCC; synonyms a 1-oleoyl-2-acyl-sn-glycerol; MetaCyc 1-Oleoyl-2-Acyl-Glycerols; ChEBI 82983; reaction: Sphingomyelin + 1-(9Z-octadecenoyl)-2-acyl-sn-3-glycerol <=> an N-acylsphing-4-enine + a 1-(9Z-octadecenoyl)-2-acyl-sn-glycero-3-phosphocholine (rxn51705)
(9Z,12Z)-octadecadienamide (cpd41159): formula C18H33NO, charge 0; SMILES CCCCC/C=C\C/C=C\CCCCCCCC(N)=O; InChIKey SFIHQZFZMWZOJV-HZJYTTRNSA-N; synonyms (9Z,12Z)-octadeca-9,12-dienamide; 9,12-Octadecadienamide; Linoleic acid amide; linoleoyl amide; ChEBI 82984; reaction: H2O + (9Z,12Z)-octadecadienamide <=> NH3 + Linoleate (rxn55380)